MSH, 4-Nle-7-Phe-alpha-
Homo sapiens, Comparative Toxicogenomics Database, MeSH C027756

MSH, 4-Nle-7-Phe-alpha- results in increased activity of protein:
- MC4R (PMID 17713970)
